Type: protein
Organism: Homo sapiens

Targets:
1. [this protein] up-regulates DAXX (indirect). PMID 9743501
2. [this protein] up-regulates RASSF1 (indirect). PMID 22830020
3. [this protein] up-regulates the activity of FADD by binding. PMID 21959933
4. [this protein] up-regulates the activity of [this protein] by binding. PMID 14585074, PMID 19305384
5. [this protein] up-regulates MAP3K5 by binding. PMID 11495919
6. [this protein] up-regulates the activity of RIPK1 by binding. PMID 7538908

Regulator: FAS
Identifier: P25445
Protein name: Tumor necrosis factor receptor superfamily member 6